4-carboxyfluorescein
Homo sapiens, Comparative Toxicogenomics Database, MeSH C045132

Interactions in context:
- Niclosamide inhibits the reaction [SLC22A8 protein results in increased uptake of 4-carboxyfluorescein] (PMID 38280639)
- Novobiocin inhibits the reaction [SLC22A8 protein results in increased uptake of 4-carboxyfluorescein] (PMID 38280639)
- quercetin 3-O-glucuronide analog inhibits the reaction [SLC22A8 protein results in increased transport of 4-carboxyfluorescein] (PMID 21244849)
- quercetin 3-O-glucuronide inhibits the reaction [SLC22A8 protein results in increased transport of 4-carboxyfluorescein] (PMID 21244849)
- quercetin 3'-sulfate inhibits the reaction [SLC22A8 protein results in increased transport of 4-carboxyfluorescein] (PMID 21244849)
- SLC22A8 protein results in increased transport of 4-carboxyfluorescein (PMID 21244849)
- SLC22A8 protein results in increased uptake of 4-carboxyfluorescein (PMID 38280639)
